Transcription factor: MEIS3 (Meis homeobox 3)
Organism: Homo sapiens
Source: CollecTRI
Content: signed transcription factor to target gene interactions collected from curated and text-mined resources

Repressed targets (1):
- MEIS3 (Meis homeobox 3): ExTRI, NTNU curated; PMID 22399680

Targets with no sign in the literature, counted as activated by default (3):
- SHH (sonic hedgehog signaling molecule): GEREDB; PMID 17289013
- PDK1 (pyruvate dehydrogenase kinase 1): ExTRI; PMID 21059917
- TSHZ1 (teashirt zinc finger homeobox 1): ExTRI; PMID 22399680
